MRPS12 (Homo sapiens): relations recorded in Comparative Toxicogenomics Database
This database curates links between chemicals and genes. Its gene-to-gene pairs are inferred by rule, often only because both genes are linked to the same chemical, so the cited papers may not show a direct effect.

MRPS12 has its expression controlled by PIK3CA [PMID 20453058].
MRPS12 has its state changed by OGA.
MRPS12 is affected by 2-palmitoylglycerol [PMID 37199045]; Arsenic Trioxide [PMID 19364129]; aflatoxin B1 [PMID 27153756]; all-trans-retinoic acid [PMID 17045167]; aristolochic acid A [PMID 33212167]; benzo[a]pyrene [PMID 20106945, 27195522]; bortezomib [PMID 20977926]; calcitriol [PMID 16002434]; copper(II) sulfate [PMID 19549813]; crocidolite asbestos [PMID 29523930]; enzyme inhibitor [PMID 23301498]; ethyl methanesulfonate [PMID 23649840]; formaldehyde [PMID 23649840]; hydralazine [PMID 17183730]; lead(0) [PMID 19921347]; lipopolysaccharide [PMID 31059760]; menadione [PMID 20044591]; methyl methanesulfonate [PMID 23649840]; paracetamol [PMID 25704631, 29067470, 31059760]; sodium arsenite [PMID 34032870]; tunicamycin [PMID 22378314]; valproic acid [PMID 17183730, 23179753, 28001369].